SQSTM1 (sequestosome 1)
Homo sapiens, UbiBrowser, known E3 ligase substrates

E3 family: Other

Substrates (1):
- LDHA (lactate dehydrogenase A): CONCLUSIONS: Our data revealed a novel lysosomal pathway of LDHA degradation, which is mediated by the binding of K63-ubiquitinated LDHA to SQSTM1; PMID 32859246
